Curated chemical-gene interactions, Comparative Toxicogenomics Database
Organism: Homo sapiens

The compound results in decreased activity of protein:
- CYP19A1 (PMID 16026110)

Compound: Testolactone (MeSH D013738)
